Hypothetical modes of activation of the Notch pathway in systemic sclerosis
New Insights into the Mechanism of Notch Signalling in Fibrosis. Niloufar Kavian, et al. Open Rheumatol J. 2012;6:96-102. PMC3396282, F2

Hypothetical modes of activation of the Notch pathway in systemic sclerosis. ROS produced during the ischemiareperfusion phenomena or through the injection of HOCl in mice, could activate the metalloprotease ADAM17, thus indirectly triggering the release of NICD. NICD can then translocate to the nucleus and activate the transcription of its target genes leading to the development of fibrosis.
